Curated chemical-gene interactions, Comparative Toxicogenomics Database
Organism: Rodentia

Interactions in context:
- the compound binds to and results in increased activity of NR1I2 protein (PMID 16054614)

Compound: Mifepristone (MeSH D015735)
